Functional involvement of Hh signaling molecules in estrogen- mediated endometrial hyperplasia
The regulation of Hh/Gli1 signaling cascade involves Gsk3β- mediated mechanism in estrogen-derived endometrial hyperplasia. Jyoti Bala Kaushal, et al. Sci Rep. 2017;7:6557. PMC5529438, F8

Schematic representation of functional involvement of Hh signaling molecules in estrogen- mediated endometrial hyperplasia. Exposure of estrogen induces activation of Gli1 via canonical pathway. Estrogen attenuates the Gsk3β protein expression leading to activation of Gli1which induces various target genes involved in cellular proliferation of estrogen-mediated hyperplasia progression. Anti-estrogenic agent (K1) counteracts Gli1expression via both canonical (ligand dependent) such as inhibition of Shh and non- canonical pathway (ligand independent) as activation of Gsk3β. Activation of Gsk3β might promote Gli1 phosphorylation i.e., its inactivation or proteasomal degradation, , .

Possible Homo sapiens genes, matched automatically to the figure's text: GLI1, PCNA, CTNNB1
Possible Mus musculus genes, matched automatically to the figure's text: Gli1, Pcna, Ctnnb1
